Biosynthesis of ectoine in Methylomicrobium alcaliphilum 20Z

Organism: Methylomicrobium alcaliphilum 20Z (NCBI taxon 1091494)
Biosynthetic class: other
Locus: DQ016501.2
Annotation: completeness unknown, quality questionable.

Compounds
ectoine: C6H10N2O2, 142.0742 Da; SMILES CC1=NCC[C@H](N1)C(=O)O; database ids pubchem:126041

Genes, in cluster order
ectR (ACP19701.1; 180 aa, - strand): transcriptional regulator MarR family. predicted role: regulatory
ectA (AAY96770.1; 172 aa, + strand): L-2,4-diaminobutyrat acetyltransferase
ectB (AAY96771.1; 443 aa, + strand): L-2,4-diaminobutyrat transaminase. predicted role: biosynthetic, additional; domain order Aminotran_3
ectC (AAY96772.1; 134 aa, + strand): ectoine synthase. predicted role: biosynthetic; domains ectoine_synt
ask (AAY96773.1; 480 aa, + strand): aspartokinase
phy (AAY96769.2; 319 aa, + strand): putative ectoine hydroxylase. predicted role: biosynthetic, additional; domains PhyH

References: PMID 16283251